6,11-hexadecadienyl diazoacetate
Manduca sexta, Comparative Toxicogenomics Database, MeSH C055182

6,11-hexadecadienyl diazoacetate analog binds to protein:
- GOBP2 (PMID 9219366)

Interactions in context:
- 3-hexen-1-ol inhibits the reaction [6,11-hexadecadienyl diazoacetate analog binds to GOBP2 protein] (PMID 9219366)
- geraniol inhibits the reaction [6,11-hexadecadienyl diazoacetate analog binds to GOBP2 protein] (PMID 9219366)
- geranyl acetate inhibits the reaction [6,11-hexadecadienyl diazoacetate analog binds to GOBP2 protein] (PMID 9219366)
- Limonene inhibits the reaction [6,11-hexadecadienyl diazoacetate analog binds to GOBP2 protein] (PMID 9219366)
